AAPT2, aminoalcoholphosphotransferase (Arabidopsis thaliana)

Lipid-related gene in the LIPID MAPS Proteome Database (LMP009848). Gene ID 825529. UniProt F4JA27, O82568.

Synonyms: aminoalcoholphosphotransferase; AMINOALCOHOLPHOSPHOTRANSFERASE; ATAAPT2
Summary: aminoalcoholphosphotransferase (AAPT2) mRNA, complete cds
Similarity: Belongs to the CDP-alcohol phosphatidyltransferase class-I family.
GO function: phosphotransferase activity, for other substituted phosphate groups (IEA)
GO process: phospholipid biosynthetic process (IEA)
GO component: membrane (IEA)
Domains: CDP-alcohol phosphatidyltransferase; Choline/ethanolamine phosphotransferase